N(7)-methylguanine-tRNA biosynthesis in Synechococcus elongatus (strain ATCC 33912 / PCC 7942 / FACHB-805) (Anacystis nidulans R2)

Class: tRNA modification

Member: tRNA (guanine-N(7)-)-methyltransferase, gene trmB (Synpcc7942_0358), UniProt P72546, EC 2.1.1.33
  guanosine(46) in tRNA + S-adenosyl-L-methionine = N(7)-methylguanosine(46) in tRNA + S-adenosyl-L-homocysteine [RHEA:42708]
  Evidence for the pathway: by sequence model
